Caption: Thymidylate synthesis pathway and the enzymes targeted by methotrexate and nucleoside analogs. Enzymes are show in circles and X’s indicate inhibition of that process bv the drug (shown in italics).
Paper: Anticancer Conjugates and Cocktails Based on Methotrexate and Nucleoside Synergism. Anthony R. Vortherms, et al. Clin Med Oncol. 2009;3:19-26. PMC2872594, F3
Pathway figure: Thymidylate synthesis pathway and the enzymes targeted by methotrexate and nucleoside analogs
